Organism: Haloarcula marismortui (strain ATCC 43049 / DSM 3752 / JCM 8966 / VKM B-1809) (Halobacterium marismortui)

Sub-pathway: glycine from L-serine
Step 1 of 1: Serine hydroxymethyltransferase, gene glyA (rrnAC0999), UniProt Q5V3D7, EC 2.1.2.1
  (6R)-5,10-methylene-5,6,7,8-tetrahydrofolate + glycine + H2O = (6S)-5,6,7,8-tetrahydrofolate + L-serine [RHEA:15481]
  Cofactors: pyridoxal 5'-phosphate
  Location: Cytoplasm
  Evidence for the pathway: by sequence model

Pathway: glycine biosynthesis (amino-acid biosynthesis) in Haloarcula marismortui (strain ATCC 43049 / DSM 3752 / JCM 8966 / VKM B-1809) (Halobacterium marismortui).
